# R2SP complex
Organism: Homo sapiens
Source: HGNC, mainclass

Members (4):
- PIH1D2, RUVBL1, RUVBL2, SPAG1